3,20-dimethyl-1,2,21,22-tetradehydro-2,3,20,21-tetrahydrobotryococcene (cpd40267) in ModelSEED biochemistry

formula C32H54, charge 0; SMILES C=CC(C)(/C=C/[C@H](C)CC/C=C(\C)CCC(C)C(=C)C)CC/C=C(\C)CCC(C)C(=C)C; InChIKey YIERDWVPDSIPLW-HDQHPOANSA-N

Synonyms: (6E,10S,11E,13R,16E)-10-ethenyl-2,3,6,10,13,17,20,21-octamethyl-docosa-1,6,11,16,21-pentaene; (6E,10S,11E,13R,16E)-2,3,6,10,13,17,20,21-octamethyl-10-vinyldocosa-1,6,11,16,21-pentaene

ChEBI 70865

Formed in:
- 2 S-Adenosyl-L-methionine + C30 botryococcene => 2 S-Adenosyl-homocysteine + 2 H+ + 3,20-dimethyl-1,2,21,22-tetradehydro-2,3,20,21-tetrahydrobotryococcene (rxn50294)
- S-Adenosyl-L-methionine + 20-methyl-21,22-didehydro-20,21-dihydrobotryococcene <=> S-Adenosyl-homocysteine + H+ + 3,20-dimethyl-1,2,21,22-tetradehydro-2,3,20,21-tetrahydrobotryococcene (rxn50296)
- S-Adenosyl-L-methionine + 3-methyl-1,2-didehydro-2,3-dihydrobotryococcene <=> S-Adenosyl-homocysteine + H+ + 3,20-dimethyl-1,2,21,22-tetradehydro-2,3,20,21-tetrahydrobotryococcene (rxn50298)